# CueR2 regulon

Organism: Shewanella loihica PV-4
Source: RegPrecise 3
Regulator type: Transcription factor
Regulation mode: activator
Size: 2 genes in 1 operons
Method: comparative genomics reconstruction; positions are relative to the first gene's start codon

Regulated operons:
- cueR2-copA. Site: ACCTGTGTCTAACACACAGGT at -66 (score 6.8). Genes: cueR2 (Shew_3819): Copper-responsive transcriptional regulator, MerR family; copA (Shew_3818): Lead, cadmium, zinc and mercury transporting ATPase (EC 3.6.3.3) (EC 3.6.3.5); Copper-translocating P-type ATPase (EC 3.6.3.4).

Biological process: Copper resistance
Effector: Copper ion, (Cu+)
Regulator family: MerR
Regulator locus tag: Shew_3819
Regulog: CueR2 - Shewanellaceae
